LGALS2: innate immunity interactions
Curated in InnateDB. Organism: Homo sapiens.

- IKBKG interacts with LGALS2 (physical association). protein array, PMID 20098747
- LGALS2 interacts with BRAP (physical association). anti tag coimmunoprecipitation, fibroblast, kidney, PMID 19198608
- LGALS2 interacts with ITGB1 (physical association). pull down, T cell, peripheral blood, PMID 15356130